Reaction: Guanylyl-3',5'-cytidine <-> Cytosine + Guanosine 3'-phosphate (SABIO-RK)
MetaNetX Reaction: MNXR144462

Aspergillus oryzae: ribonuclease T1 (EC 3.1.27.3), rntA (P00651). Source: RNase T1 variant RV cleaves single-stranded RNA after purines due to specific recognition by the Asn46 side chain amide (PMID 15005620).
  - Guanylyl-3',5'-cytidine => Cytosine + Guanosine 3'-phosphate
  values for mutant RV, pH 6.0, 25.0 °C: Km(Guanylyl-3',5'-cytidine) 0.000418 M, kcat(Guanylyl-3',5'-cytidine) 5.45 s^-1, kcat/Km(Guanylyl-3',5'-cytidine) 1.304e+04 M^-1 s^-1